A KEGG ortholog group

[Reactions catalysed]
FMN + H2O <=> Riboflavin + Orthophosphate (R00548)

[Pathways]
Riboflavin metabolism (map00740)
Metabolic pathways (map01100)

[Functional classification]
Enzymes > 3. Hydrolases > 3.1  Acting on ester bonds > 3.1.3  Phosphoric-monoester hydrolases > 3.1.3.2  acid phosphatase

The ortholog described above: acid phosphatase (class B)
KEGG ortholog K03788
Symbol: aphA
EC: 3.1.3.2

[Genes in model organisms]
Escherichia coli K-12 MG1655: aphA

[Cross-references]
COG: COG3700
GO: 0003993

[References]
Thaller MC et al. Identification of the gene (aphA) encoding the class B acid phosphatase/phosphotransferase of Escherichia coli MG1655 and characterization of its product. FEMS Microbiol Lett 146:191-8 (1997) PMID:9011040
